MNXR179484: xanthoxin:NAD+ oxidoreductase

Reaction: 2-cis-(+)-abscisic aldehyde = 2-cis,4-trans-xanthoxin
Not balanced or not checked.
Compounds:
- 2-cis-(+)-abscisic aldehyde (MNXM1998; chebi:31157), C15H20O3, charge 0, SMILES CC1=CC(=O)CC(C)(C)[C@@]1(O)/C=C/C(C)=C\C=O
- 2-cis,4-trans-xanthoxin (MNXM726697; chebi:32304), C15H22O3, charge 0, SMILES CC(=C/C=O)/C=C/[C@@]12O[C@]1(C)C[C@@H](O)CC2(C)C

The same reaction in each source database:
- ModelSEED rxn30881 (xanthoxin:NAD+ oxidoreductase; rxn1214_c): Xanthoxin = 2 H+ + Abscisic aldehyde
